MNXR173809: 4,4'-diaponeurosporen-4-al,AH2:oxygen 4-oxidoreductase

Reaction: AH2 + 4,4'-diaponeurosporenal + O2 = 4,4'-diaponeurosporenoate + A + H2O
Not balanced or not checked.
Compounds:
- AH2 (MNXM1102421; seedM:cpd11610)
- 4,4'-diaponeurosporenal (MNXM6856; chebi:79065), C30H40O, charge 0, SMILES CC(C)=CCC/C(C)=C/C=C/C(C)=C/C=C/C=C(C)/C=C/C=C(C)/C=C/C=C(\C)C=O
- O2 (MNXM735438; chebi:15379), O2, charge 0, SMILES O=O
- 4,4'-diaponeurosporenoate (MNXM3175; chebi:79064), C30H39O2, charge -1, SMILES CC(C)=CCC/C(C)=C/C=C/C(C)=C/C=C/C=C(C)/C=C/C=C(C)/C=C/C=C(\C)C(=O)[O-]
- A (MNXM35; chebi:13193), H4*, charge 0, SMILES [H][*]([H])([H])[H]
- H2O (WATER; mnx:WATER), H2O, charge 0, SMILES [H]O[H]
EC numbers: 1.14.99.44 (diapolycopene oxygenase)

The same reaction in each source database:
- ModelSEED rxn16576 (4,4'-diaponeurosporen-4-al,AH2:oxygen 4-oxidoreductase; R09728): O2 + AH2 + 4,4'-Diaponeurosporen-4-al = H2O + A + 4,4'-Diaponeurosporenic acid
